Experimental strategy to study the transcriptional regulation of the Wnt and TGFB signaling pathways
Distinct transcriptional regulation of the Wnt and TGFβ signaling families associated with wound healing and fibrotic outcomes to lens injury. Catherine Lalman, et al. Exp Eye Res. 2025 Dec;261(NA). PMC13107971, F2

Flow diagram shows an overview of the experimental approach to study transcriptional regulation of the Wnt and TGFβ signaling pathways. Models of the major signaling pathways included in our transcriptional analysis: canonical Wnt/β-catenin, noncanonical PCP, Wnt/Ca2+, canonical and noncanonical TGFβ, BMP and activin. Models were created using pre-existing BioRender templates

Candidate Homo sapiens genes, from OCR of the figure and alias matching: RYK, APC, ANKRD6, RHOA, RAC1, CDC42, SMAD3, SMAD2, SMAD4, SMAD1, SMAD5
